Caption: Succinic acid production biosynthetic pathways. Abbreviations: PEP, Phosphoenolpyruvic acid; ldhA, lactic dehydrogenase; pfl, pyruvate formate lyase; fdh, formate dehydrogenase; adhE, alcohol dehydrogenase; pta, phosphotransacetylase; ackA, acetate kinase; gltA, citrate synthetase; acnAB, aconitase; icd, isocitrate dehydrogenase; sucABCD, succinyl-CoA synthetase; frdABCD, succinate dehydrogenase; fumABC, fumarate hydratase; mdh, malate dehydrogenase; ppc, PEP carboxylase; pck, PEP carboxykinase; pyc, pyruvate carboxylase; pyk, pyruvate kinase; maeAB, malic enzyme; acc, acetyl-CoA carboxylase; mcr, malonyl-CoA reductase; pcc, propionyl-CoA carboxylase; pcs, propionyl-CoA synthase; mmcEM, methylmalonyl-CoA epimerase and mutase.
Paper: Biosynthetic Pathway and Metabolic Engineering of Succinic Acid. Xiutao Liu, et al. Front Bioeng Biotechnol. 2022;10:843887. PMC8957974, F1
Pathway figure: Biosynthetic Pathway and Metabolic Engineering of Succinic Acid
